Organism: Nocardia farcinica (strain IFM 10152)

Member: Phosphatidylglycerol--prolipoprotein diacylglyceryl transferase, gene lgt (NFA_18630), UniProt Q5YYN2, EC 2.5.1.145
  L-cysteinyl-[prolipoprotein] + a 1,2-diacyl-sn-glycero-3-phospho-(1'-sn-glycerol) = an S-1,2-diacyl-sn-glyceryl-L-cysteinyl-[prolipoprotein] + sn-glycerol 1-phosphate + H(+) [RHEA:56712]
  Location: Cell membrane; Multi-pass membrane protein
  Evidence for the pathway: by sequence model

Pathway: lipoprotein biosynthesis (diacylglyceryl transfer) (protein modification) in Nocardia farcinica (strain IFM 10152).
